mulundocandin biosynthetic gene cluster (FunBGCs FBGC00092)

Organism: Aspergillus mulundensis Y-30462
Core enzymes: NRPS

Genes, in cluster order
- AMhtyD (AKJ70936.1; 879 aa, -): aconitase AMHtyD
- AMhtyC (AKJ70937.1; 371 aa, -): isopropyl malate dehydrogenase AMHtyC
- AMhtyB (AKJ70938.1; 381 aa, +): transaminase AMHtyB
- AMhtyA (AKJ70939.1; 580 aa, +): isopropyl malate synthase AMHtyA
- AMOXY2 (AKJ70940.1; 329 aa, -): 2OG-Fe(II)-dependent dioxygenase AMOXY2
- AMP450-1 (AKJ70941.1; 519 aa, -): cytochrome P450 monooxygenase AMP450-1
- AMNRPS4 (AKJ70942.1; 7222 aa, +): nonribosomal peptide synthetase AMNRPS4
- AMOXY1 (AKJ70943.1; 341 aa, +): 2OG-Fe(II)-dependent dioxygenase AMOXY1
- AMP450-2 (AKJ70944.1; 502 aa, +): cytochrome P450 monooxygenase AMP450-2
- AMLigase (AKJ70945.1; 562 aa, -): CoA ligase AMLigase
- AMHYP (AKJ70946.1; 655 aa, +): hypothetical protein AMHYP
- AMOXY4 (AKJ70947.1; 333 aa, -): 2OG-Fe(II)-dependent dioxygenase AMOXY4
- AMTRT (AKJ70948.1; 1486 aa, +): ABC transporter AMTRT

References: PMID 26024901, doi:10.1128/EC.00076-15